A mathematical model

Component Protocol
  values: R_clamp = 0.02 uF per mS
  V_clamp = {50 if rem(time, 500) <= 300; otherwise -80}
  I_app = (V_clamp - V_m) / R_clamp

This is A novel computational model of the human ventricular action potential and Ca transient (CellML model, repository ModelEngineering/ExplorerSB).

Publication: PMID 19835882

This CellML model is part of a CellML 1.1 model, this segment contains the 'iv' stimulus protocol. The units are consistent throughout and it runs in OpenCell to recreate the published results.
ABSTRACT: We have developed a detailed mathematical model for Ca handling and ionic currents in the human ventricular myocyte. Our aims were to: (1) simulate basic excitation-contraction coupling phenomena; (2) use realistic repolarizing K current densities; (3) reach steady-state. The model relies on the framework of the rabbit myocyte model previously developed by our group, with subsarcolemmal and junctional compartments where ion channels sense higher [Ca] vs. bulk cytosol. Ion channels and transporters have been modeled on the basis of the most recent experimental data from human ventricular myocytes. Rapidly and slowly inactivating components of I(to) have been formulated to differentiate between endocardial and epicardial myocytes. Transmural gradients of Ca handling proteins and Na pump were also simulated. The model has been validated against a wide set of experimental data including action potential duration (APD) adaptation and restitution, frequency-dependent increase in Ca transient peak and [Na](i). Interestingly, Na accumulation at fast heart rate is a major determinant of APD shortening, via outward shifts in Na pump and Na-Ca exchange currents. We investigated the effects of blocking K currents on APD and repolarization reserve: I(Ks) block does not affect the former and slightly reduces the latter; I(K1) blockade modestly increases APD and more strongly reduces repolarization reserve; I(Kr) blockers significantly prolong APD, an effect exacerbated as pacing frequency is decreased, in good agreement with experimental results in human myocytes. We conclude that this model provides a useful framework to explore excitation-contraction coupling mechanisms and repolarization abnormalities at the single myocyte level.
The original paper reference is cited below:
A novel computational model of the human ventricular action potential and Ca transient, Eleonora Grandi, Francesco S. Pasqualini, Donald M. Bers, 2010, Journal of Molecular and Cellular Cardiology, volume 48, 112-121. PubMed ID: 19835882